Betaine
organism not stated, Comparative Toxicogenomics Database, MeSH D001622

Interactions in context:
- BHMT protein results in increased metabolism of Betaine (PMID 23665415)
- [[BHMT protein results in increased metabolism of Betaine] co-treated with [BHMT protein results in increased metabolism of Homocysteine]] results in increased chemical synthesis of Methionine (PMID 23665415)
